DPP6 (dipeptidyl-peptidase 6)
Signalling relations curated in SPIKE. Organism: Homo sapiens.

- Interacts with: PRNP (IP) [PMID 16713569]